A biochemical reaction

## Equation
[(3S,4R)-4-Alkanoyl-5-oxooxolan-3-yl]methyl phosphate + NADP+ <=> (4-Alkanoyl-5-oxo-2,5-dihydrofuran-3-yl)methyl phosphate + NADPH + H+

## Compounds
NADPH (C00005, C21H30N7O17P3)
NADP+ (C00006, C21H29N7O17P3)
H+ (C00080, H)
[(3S,4R)-4-Alkanoyl-5-oxooxolan-3-yl]methyl phosphate (C21773, C7H10O7PR)
(4-Alkanoyl-5-oxo-2,5-dihydrofuran-3-yl)methyl phosphate (C21774, C6H6O7PR)

## Substrate-product pairs
[(3S,4R)-4-Alkanoyl-5-oxooxolan-3-yl]methyl phosphate / (4-Alkanoyl-5-oxo-2,5-dihydrofuran-3-yl)methyl phosphate (RC03508)

The reaction described above: [(3S)-4-alkanoyl-5-oxooxolan-3-yl]methyl phosphate:NADP+ oxidoreductase
KEGG reaction R11927

## Enzymes
(4-alkanoyl-5-oxo-2,5-dihydrofuran-3-yl)methyl phosphate reductase (EC 1.3.1.113)

## Cross-references
RHEA: 55151
